# carbonyl reductase
KEGG reaction R09420

## Equation
4-(N-Nitrosomethylamino)-1-(3-pyridyl)-1-butanone + NADPH + H+ <=> 4-(Methylnitrosamino)-1-(3-pyridyl)-1-butanol + NADP+

## Compounds
* NADPH (C00005, C21H30N7O17P3)
* NADP+ (C00006, C21H29N7O17P3)
* H+ (C00080, H)
* 4-(N-Nitrosomethylamino)-1-(3-pyridyl)-1-butanone (C16453, C10H13N3O2)
* 4-(Methylnitrosamino)-1-(3-pyridyl)-1-butanol (C19574, C10H15N3O2)

## Substrate-product pairs
* NADPH / NADP+ (RC00001)
* 4-(N-Nitrosomethylamino)-1-(3-pyridyl)-1-butanone / 4-(Methylnitrosamino)-1-(3-pyridyl)-1-butanol (RC01491)

## Pathways
* Metabolism of xenobiotics by cytochrome P450 (map00980)

## Enzymes
* 11beta-hydroxysteroid dehydrogenase (EC 1.1.1.146)
* carbonyl reductase (NADPH) (EC 1.1.1.184)
* trans-1,2-dihydrobenzene-1,2-diol dehydrogenase (EC 1.3.1.20)

## Orthologs
* carbonyl reductase 1 (CBR1, K00079): human CBR1; Arabidopsis AT3G59710, AT5G51030, AT5G61830
* carbonyl reductase 2 (CBR2, K00081)
* carbonyl reductase 3 (CBR3, K00084): human CBR3
* 20alpha/3alpha-hydroxysteroid dehydrogenase / dihydrodiol dehydrogenase (AKR1C1, K00212): human AKR1C1
* corticosteroid 11-beta-dehydrogenase isozyme 1 (HSD11B1, K15680): human HSD11B1, HSD11B1L
